Candidate Homo sapiens genes, from OCR of the figure and alias matching: STS

Caption: Illustrates that STS mitigates interleukin (IL)-1β-induced inflammation, oxidative stress, apoptosis, and ECM degradation in meniscus fibrochondrocytes (MFCs). This protective effect may be attributed to the inhibition of the interleukin-1 receptor-associated kinase 4 (IRAK4)/TNFR-associated factor 6 (TRAF6)/nuclear factor-kappaB (NF-κB) signaling pathway [76]
Paper: Nanocomposite hydrogels: benefits and attributes for osteoarthritis therapy. Jinyan He, et al. J Transl Med. 2026;24(NA). PMC13151263, F10
Pathway figure: Illustrates that STS mitigates interleukin (IL)-1Beta-induced inflammation, oxidative stress, apoptosis, and ECM degradation in meniscus fibrochondrocytes (MFCs)
